# ANKRD36
Organism: Homo sapiens
Source: UniProt family, family

Members (3):
- ANKRD36, ANKRD36B, ANKRD36C